MNXR142682: BiomassEcoli

Reaction: 0.7302 diphosphate + 45.5608 ADP + 45.5628 phosphate = BIOMASS + 5e-05 NADH + 0.136 UTP + 0.203 GTP + 0.126 CTP + 5e-05 acetyl-CoA + 3e-06 succinyl-CoA + 0.488 L-alanine + 0.428 L-leucine + 0.09 L-histidine + 0.229 L-asparagine + 0.21 L-proline + 0.035 putrescine + 0.007 spermidine + 0.05 (6S)-5-methyl-5,6,7,8-tetrahydrofolate + 0.003 UDP-alpha-D-glucose + 1e-05 FAD + 0.326 L-lysine + 0.229 L-aspartate + 0.241 L-threonine + 0.402 L-valine + 0.0247 dATP + 0.582 glycine + 0.0254 dGTP + 0.0254 dCTP + 0.25 L-glutamine + 0.0247 dTTP + 45.7318 ATP + 0.0276 Peptidoglycan subunit of Escherichia coli + 0.00013 NADP(+) + 6e-06 CoA + 0.001 AMP + 0.276 L-isoleucine + 0.205 L-serine + 0.087 L-cysteine + 0.154 Glycogen + 0.0004 NADPH + 0.146 L-methionine + 0.281 L-arginine + 0.25 L-glutamate + 0.054 L-tryptophan + 0.176 L-phenylalanine + 0.131 L-tyrosine + 0.00215 NAD(+) + 0.000464 Phosphatidylglycerol (Ecoli) + 0.000129 Cardiolipin (Ecoli) + 0.001935 Phosphatidylethanolamine (ecoli) + 0.0084 Lipopolysaccharide (Ecoli) + 5.2e-05 Phosphatidylserine (Ecoli) + 45.5608 H2O
Not balanced or not checked.
Compounds:
- diphosphate (MNXM11; chebi:33019), HO7P2, charge -3, SMILES [H]OP(=O)([O-])OP(=O)([O-])[O-]
- ADP (MNXM40333; chebi:456216), C10H12N5O10P2, charge -3, SMILES NC1=NC=NC2=C1N=CN2[C@@H]1O[C@H](COP(=O)([O-])OP(=O)([O-])[O-])[C@@H](O)[C@H]1O
- phosphate (MNXM9; chebi:43474), HO4P, charge -2, SMILES [H]OP(=O)([O-])[O-]
- BIOMASS (BIOMASS; mnx:BIOMASS)
- NADH (MNXM10; chebi:57945), C21H27N7O14P2, charge -2, SMILES NC(=O)C1=CN([C@@H]2O[C@H](COP(=O)([O-])OP(=O)([O-])OC[C@H]3O[C@@H](N4C=NC5=C4N=CN=C5N)[C@H](O)[C@@H]3O)[C@@H](O)[C@H]2O)C=CC1
- UTP (MNXM1101474; chebi:46398), C9H11N2O15P3, charge -4, SMILES O=C1C=CN([C@@H]2O[C@H](COP(=O)([O-])OP(=O)([O-])OP(=O)([O-])[O-])[C@@H](O)[C@H]2O)C(=O)N1
- GTP (MNXM1103553; chebi:37565), C10H12N5O14P3, charge -4, SMILES NC1=NC2=C(N=CN2[C@@H]2O[C@H](COP(=O)([O-])OP(=O)([O-])OP(=O)([O-])[O-])[C@@H](O)[C@H]2O)C(=O)N1
- CTP (MNXM1103718; chebi:37563), C9H12N3O14P3, charge -4, SMILES NC1=NC(=O)N([C@@H]2O[C@H](COP(=O)([O-])OP(=O)([O-])OP(=O)([O-])[O-])[C@@H](O)[C@H]2O)C=C1
- acetyl-CoA (MNXM1104266; chebi:57288), C23H34N7O17P3S, charge -4, SMILES CC(=O)SCCNC(=O)CCNC(=O)[C@H](O)C(C)(C)COP(=O)([O-])OP(=O)([O-])OC[C@H]1O[C@@H](N2C=NC3=C2N=CN=C3N)[C@H](O)[C@@H]1OP(=O)([O-])[O-]
- succinyl-CoA (MNXM1104774; chebi:57292), C25H35N7O19P3S, charge -5, SMILES CC(C)(COP(=O)([O-])OP(=O)([O-])OC[C@H]1O[C@@H](N2C=NC3=C2N=CN=C3N)[C@H](O)[C@@H]1OP(=O)([O-])[O-])[C@@H](O)C(=O)NCCC(=O)NCCSC(=O)CCC(=O)[O-]
- L-alanine (MNXM1105732; chebi:57972), C3H7NO2, charge 0, SMILES C[C@H]([NH3+])C(=O)[O-]
- L-leucine (MNXM1106761; chebi:57427), C6H13NO2, charge 0, SMILES CC(C)C[C@H]([NH3+])C(=O)[O-]
- L-histidine (MNXM1107769; chebi:57595), C6H9N3O2, charge 0, SMILES [NH3+][C@@H](CC1=CNC=N1)C(=O)[O-]
- L-asparagine (MNXM1107821; chebi:58048), C4H8N2O3, charge 0, SMILES NC(=O)C[C@H]([NH3+])C(=O)[O-]
- L-proline (MNXM114; chebi:60039), C5H9NO2, charge 0, SMILES O=C([O-])[C@@H]1CCC[NH2+]1
- putrescine (MNXM118; chebi:326268), C4H14N2, charge 2, SMILES [NH3+]CCCC[NH3+]
- spermidine (MNXM124; chebi:57834), C7H22N3, charge 3, SMILES [NH3+]CCCC[NH2+]CCC[NH3+]
- (6S)-5-methyl-5,6,7,8-tetrahydrofolate (MNXM1363963; chebi:18608), C20H23N7O6, charge -2, SMILES CN1C2=C(N=C(N)NC2=O)NC[C@@H]1CNC1=CC=C(C(=O)N[C@@H](CCC(=O)[O-])C(=O)[O-])C=C1
- UDP-alpha-D-glucose (MNXM1364019; chebi:58885), C15H22N2O17P2, charge -2, SMILES O=C1C=CN([C@@H]2O[C@H](COP(=O)([O-])OP(=O)([O-])O[C@H]3O[C@H](CO)[C@@H](O)[C@H](O)[C@H]3O)[C@@H](O)[C@H]2O)C(=O)N1
- FAD (MNXM1364149; chebi:57692), C27H33N9O15P2, charge 0, SMILES CC1=CC2=C(C=C1C)N(C[C@H](O)[C@H](O)[C@H](O)COP(=O)(O)OP(=O)(O)OC[C@H]1O[C@@H](N3C=NC4=C3N=CN=C4N)[C@H](O)[C@@H]1O)C1=NC(=O)NC(=O)C1=N2
- L-lysine (MNXM1364268; chebi:32551), C6H15N2O2, charge 1, SMILES [NH3+]CCCC[C@H]([NH3+])C(=O)[O-]
- L-aspartate (MNXM1364497; chebi:29991), C4H6NO4, charge -1, SMILES [NH3+][C@@H](CC(=O)[O-])C(=O)[O-]
- L-threonine (MNXM142; chebi:57926), C4H9NO3, charge 0, SMILES C[C@@H](O)[C@H]([NH3+])C(=O)[O-]
- L-valine (MNXM199; chebi:57762), C5H11NO2, charge 0, SMILES CC(C)[C@H]([NH3+])C(=O)[O-]
- dATP (MNXM286; chebi:61404), C10H12N5O12P3, charge -4, SMILES NC1=NC=NC2=C1N=CN2[C@H]1C[C@H](O)[C@@H](COP(=O)([O-])OP(=O)([O-])OP(=O)([O-])[O-])O1
- glycine (MNXM29; chebi:57305), C2H5NO2, charge 0, SMILES [NH3+]CC(=O)[O-]
- dGTP (MNXM344; chebi:61429), C10H12N5O13P3, charge -4, SMILES NC1=NC2=C(N=CN2[C@H]2C[C@H](O)[C@@H](COP(=O)([O-])OP(=O)([O-])OP(=O)([O-])[O-])O2)C(=O)N1
- dCTP (MNXM360; chebi:61481), C9H12N3O13P3, charge -4, SMILES NC1=NC(=O)N([C@H]2C[C@H](O)[C@@H](COP(=O)([O-])OP(=O)([O-])OP(=O)([O-])[O-])O2)C=C1
- L-glutamine (MNXM37; chebi:58359), C5H10N2O3, charge 0, SMILES NC(=O)CC[C@H]([NH3+])C(=O)[O-]
- dTTP (MNXM394; chebi:37568), C10H13N2O14P3, charge -4, SMILES CC1=CN([C@H]2C[C@H](O)[C@@H](COP(=O)([O-])OP(=O)([O-])OP(=O)([O-])[O-])O2)C(=O)NC1=O
- ATP (MNXM3; chebi:30616), C10H12N5O13P3, charge -4, SMILES NC1=NC=NC2=C1N=CN2[C@@H]1O[C@H](COP(=O)([O-])OP(=O)([O-])OP(=O)([O-])[O-])[C@@H](O)[C@H]1O
- Peptidoglycan subunit of Escherichia coli (MNXM4770; biggM:peptido_EC)
- NADP(+) (MNXM5; chebi:58349), C21H25N7O17P3, charge -3, SMILES NC(=O)C1=CC=C[N+]([C@@H]2O[C@H](COP(=O)([O-])OP(=O)([O-])OC[C@H]3O[C@@H](N4C=NC5=C4N=CN=C5N)[C@H](OP(=O)([O-])[O-])[C@@H]3O)[C@@H](O)[C@H]2O)=C1
- CoA (MNXM727276; chebi:57287), C21H32N7O16P3S, charge -4, SMILES CC(C)(COP(=O)([O-])OP(=O)([O-])OC[C@H]1O[C@@H](N2C=NC3=C2N=CN=C3N)[C@H](O)[C@@H]1OP(=O)([O-])[O-])[C@@H](O)C(=O)NCCC(=O)NCCS
- AMP (MNXM728294; chebi:456215), C10H12N5O7P, charge -2, SMILES NC1=NC=NC2=C1N=CN2[C@@H]1O[C@H](COP(=O)([O-])[O-])[C@@H](O)[C@H]1O
- L-isoleucine (MNXM728337; chebi:58045), C6H13NO2, charge 0, SMILES CC[C@H](C)[C@H]([NH3+])C(=O)[O-]
- L-serine (MNXM737787; chebi:33384), C3H7NO3, charge 0, SMILES [NH3+][C@@H](CO)C(=O)[O-]
- L-cysteine (MNXM738068; chebi:35235), C3H7NO2S, charge 0, SMILES [NH3+][C@@H](CS)C(=O)[O-]
- Glycogen (MNXM738130; biggM:glycogen), C24H42O21, charge 0, SMILES OCC1OC(OC2C(CO)OC(OC3C(CO)OC(OC4C(CO)OC(O)C(O)C4O)C(O)C3O)C(O)C2O)C(O)C(O)C1O
- NADPH (MNXM738702; chebi:57783), C21H26N7O17P3, charge -4, SMILES NC(=O)C1=CN([C@@H]2O[C@H](COP(=O)([O-])OP(=O)([O-])OC[C@H]3O[C@@H](N4C=NC5=C4N=CN=C5N)[C@H](OP(=O)([O-])[O-])[C@@H]3O)[C@@H](O)[C@H]2O)C=CC1
- L-methionine (MNXM738804; chebi:57844), C5H11NO2S, charge 0, SMILES CSCC[C@H]([NH3+])C(=O)[O-]
- L-arginine (MNXM739527; chebi:32682), C6H15N4O2, charge 1, SMILES NC(=[NH2+])NCCC[C@H]([NH3+])C(=O)[O-]
- L-glutamate (MNXM741173; chebi:29985), C5H8NO4, charge -1, SMILES [NH3+][C@@H](CCC(=O)[O-])C(=O)[O-]
- L-tryptophan (MNXM741553; chebi:57912), C11H12N2O2, charge 0, SMILES [NH3+][C@@H](CC1=CNC2=C1C=CC=C2)C(=O)[O-]
- L-phenylalanine (MNXM741664; chebi:58095), C9H11NO2, charge 0, SMILES [NH3+][C@@H](CC1=CC=CC=C1)C(=O)[O-]
- L-tyrosine (MNXM76; chebi:58315), C9H11NO3, charge 0, SMILES [NH3+][C@@H](CC1=CC=C(O)C=C1)C(=O)[O-]
- NAD(+) (MNXM8; chebi:57540), C21H26N7O14P2, charge -1, SMILES NC(=O)C1=CC=C[N+]([C@@H]2O[C@H](COP(=O)([O-])OP(=O)([O-])OC[C@H]3O[C@@H](N4C=NC5=C4N=CN=C5N)[C@H](O)[C@@H]3O)[C@@H](O)[C@H]2O)=C1
- Phosphatidylglycerol (Ecoli) (MNXM90562; biggM:pg_EC)
- Cardiolipin (Ecoli) (MNXM91138; biggM:clpn_EC)
- Phosphatidylethanolamine (ecoli) (MNXM91271; biggM:pe_EC)
- Lipopolysaccharide (Ecoli) (MNXM91640; biggM:lps_EC)
- Phosphatidylserine (Ecoli) (MNXM91692; biggM:ps_EC)
- H2O (WATER; mnx:WATER), H2O, charge 0, SMILES [H]O[H]

The same reaction in each source database:
- BiGG BIOMASS_Ecoli (BiomassEcoli): 45.5608 ADP C10H12N5O10P2 + 45.56035 H+ + 45.5628 Phosphate + 0.7302 Diphosphate = BIOMASS + 0.05 5-Methyltetrahydrofolate + 5e-05 Acetyl-CoA + 0.488 L-Alanine + 0.001 AMP C10H12N5O7P + 0.281 L-Arginine + 0.229 L-Asparagine + 0.229 L-Aspartate + 45.7318 ATP C10H12N5O13P3 + 6e-06 Coenzyme A + 0.126 CTP C9H12N3O14P3 + 0.087 L-Cysteine + 0.0247 DATP C10H12N5O12P3 + 0.0254 DCTP C9H12N3O13P3 + 0.0254 DGTP C10H12N5O13P3 + 0.0247 DTTP C10H13N2O14P3 + 1e-05 Flavin adenine dinucleotide oxidized + 0.25 L-Glutamine + 0.25 L-Glutamate + 0.582 Glycine + 0.154 Glycogen C6H10O5 + 0.203 GTP C10H12N5O14P3 + 45.5608 H2O H2O + 0.09 L-Histidine + 0.276 L-Isoleucine + 0.428 L-Leucine + 0.326 L-Lysine + 0.146 L-Methionine + 0.00215 Nicotinamide adenine dinucleotide + 5e-05 Nicotinamide adenine dinucleotide - reduced + 0.00013 Nicotinamide adenine dinucleotide phosphate + 0.0004 Nicotinamide adenine dinucleotide phosphate - reduced + 0.176 L-Phenylalanine + 0.21 L-Proline + 0.035 Putrescine + 0.205 L-Serine + 0.007 Spermidine + 3e-06 Succinyl-CoA + 0.241 L-Threonine + 0.054 L-Tryptophan + 0.131 L-Tyrosine + 0.003 UDPglucose + 0.136 UTP C9H11N2O15P3 + 0.402 L-Valine + 0.000129 Cardiolipin (Ecoli) + 0.001935 Phosphatidylethanolamine (ecoli) + 0.000464 Phosphatidylglycerol (Ecoli) + 0.0276 Peptidoglycan subunit of Escherichia coli + 0.0084 Lipopolysaccharide (Ecoli) + 5.2e-05 Phosphatidylserine (Ecoli)
